Curated chemical-gene interactions, Comparative Toxicogenomics Database
Organism: organism not stated

Interactions in context:
- the compound binds to and results in decreased activity of TRPA1 protein (PMID 19845671, 20042899, 21367919)

Compound: 2-(1,3-dimethyl-2,6-dioxo-1,2,3,6-tetrahydro-7H-purin-7-yl)-N-(4-isopropylphenyl)acetamide (MeSH C552888)
